Murein Recycling in Shigella boydii Sb227
Subsystem of iSBO_1134, a genome-scale metabolic model of Shigella boydii Sb227. It holds 38 reactions and 29 genes.

reaction | equation | compartment | EC | gene rule | PMID
ALAALAD: D-alanine-D-alanine dipeptidase | D-Alanyl-D-alanine + H2O → 2 D-Alanine | cytosol | 3.4.13.22 | SBO_1569 | -
MLDEP1pp: Murein L,D-endopeptidase (murein3px3p) (periplasm) | H2O + Two disacharide linked murein units, tripeptide crosslinked tripeptide (A2pm->A2pm) (middle of chain) → Two linked disacharide tripeptide murein units (uncrosslinked, middle of chain) | periplasm | - | - | -
MLTGY3pp: Murein lytic transglycosylase (murein3p3p) (periplasm) | Two linked disacharide tripeptide murein units (uncrosslinked, middle of chain) → 2 N-Acetyl-D-glucosamine(anhydrous)N-Acetylmuramyl-tripeptide | periplasm | - | mltE [SBO_1880] or mltC [SBO_3027] or yfhD [SBO_2586] or slt [SBO_4455] or mltA [SBO_2696] or mltB [SBO_2817] | -
AGM3PApp: N-Acetyl-D-glucosamine(anhydrous)N-Acetylmuramyl-tripeptide amidase (periplasm) | N-Acetyl-D-glucosamine(anhydrous)N-Acetylmuramyl-tripeptide + H2O → L-alanine-D-glutamate-meso-2,6-diaminoheptanedioate + N-Acetyl-D-glucosamine(anhydrous)N-Acetylmuramic acid | periplasm | - | amiA [SBO_2460] or SBO_2707 or amiB [SBO_4287] | -
3PEPTabcpp: Tripeptide (LalaDgluMdap) transport via ABC system (periplasm) | L-alanine-D-glutamate-meso-2,6-diaminoheptanedioate [periplasm] + ATP [cytosol] + H2O [cytosol] → L-alanine-D-glutamate-meso-2,6-diaminoheptanedioate [cytosol] + ADP [cytosol] + H+ [cytosol] + Phosphate [cytosol] | several | - | SBO_1733 and oppB [SBO_1823] and oppC [SBO_1822] and oppD [SBO_1821] and oppF [SBO_1820] | -
LADGMDH: L-alanyl-gamma-D-glutamyl-meso-diaminopimelate hydrolase | L-alanine-D-glutamate-meso-2,6-diaminoheptanedioate + H2O → Meso-2,6-Diaminoheptanedioate + L-alanine-D-glutamate | cytosol | - | ycjI [SBO_1744] | -
ALAGLUE: L-alanyl-gamma-glutamate epimerase | L-alanine-D-glutamate ⇌ L-alanine-L-glutamate | cytosol | 5.1.1.20 | ycjG [SBO_1745] | -
LALGP: L-alanyl-gamma-L-glutamate peptidase | L-alanine-L-glutamate + H2O → L-Alanine + L-Glutamate | cytosol | 3.4.13.18 | pepD [SBO_0243] | -
UM3PL: UDP-N-acetylmuramate:L-alanyl-gamma-D-glutamyl-meso-diaminopimelate ligase | L-alanine-D-glutamate-meso-2,6-diaminoheptanedioate + ATP + UDP-N-acetylmuramate → ADP + H+ + Phosphate + UDP-N-acetylmuramoyl-L-alanyl-D-gamma-glutamyl-meso-2,6-diaminopimelate | cytosol | - | yjfG [SBO_4213] | -
AGMt2pp: GlcNAc-anhMurNAc transport in via proton symport (periplasm) | N-Acetyl-D-glucosamine(anhydrous)N-Acetylmuramic acid [periplasm] + H+ [periplasm] → N-Acetyl-D-glucosamine(anhydrous)N-Acetylmuramic acid [cytosol] + H+ [cytosol] | several | - | ampG [SBO_0327] | -
AGMH: N-Acetyl-D-glucosamine(anhydrous)N-Acetylmuramyl beta -1,4-N-acetylglucosaminidase | N-Acetyl-D-glucosamine(anhydrous)N-Acetylmuramic acid + H2O → N-Acetyl-D-glucosamine + 1,6-anhydrous-N-Acetylmuramate | cytosol | - | ycfO [SBO_1954] | -
ACGAMK: N-acetylglucosamine kinase | N-Acetyl-D-glucosamine + ATP → N-Acetyl-D-glucosamine 6-phosphate + ADP + H+ | cytosol | 2.7.1.59 | ycfX [SBO_1942] | -
ANHMK: 1,6-anhydrous-N-Acetylmuramate kinase | 1,6-anhydrous-N-Acetylmuramate + ATP + H2O → N-acetylmuramate 6-phosphate + ADP + H+ | cytosol | - | SBO_1494 | -
AGM3Pt2pp: GlcNAc-anhMurNAc tripeptide transport in via proton symport (periplasm) | N-Acetyl-D-glucosamine(anhydrous)N-Acetylmuramyl-tripeptide [periplasm] + H+ [periplasm] → N-Acetyl-D-glucosamine(anhydrous)N-Acetylmuramyl-tripeptide [cytosol] + H+ [cytosol] | several | - | ampG [SBO_0327] | -
AGM3PA: N-Acetyl-D-glucosamine(anhydrous)N-Acetylmuramyl-tripeptide amidase | N-Acetyl-D-glucosamine(anhydrous)N-Acetylmuramyl-tripeptide + H2O → L-alanine-D-glutamate-meso-2,6-diaminoheptanedioate + N-Acetyl-D-glucosamine(anhydrous)N-Acetylmuramic acid | cytosol | - | ampD [SBO_0099] | -
AGM3PH: N-Acetyl-D-glucosamine(anhydrous)N-Acetylmuramyl-tripeptide beta -1,4-N-acetylglucosaminidase | N-Acetyl-D-glucosamine(anhydrous)N-Acetylmuramyl-tripeptide + H2O → N-Acetyl-D-glucosamine + 1,6-anhydrous-N-Acetylmuramyl-tripeptide | cytosol | - | ycfO [SBO_1954] | -
AM3PA: Anhydrous-N-Acetylmuramyl-tripeptide amidase | 1,6-anhydrous-N-Acetylmuramyl-tripeptide + H2O → L-alanine-D-glutamate-meso-2,6-diaminoheptanedioate + 1,6-anhydrous-N-Acetylmuramate | cytosol | - | ampD [SBO_0099] | -
MLDEP2pp: Murein L,D-endopeptidase (murein5px3p) (periplasm) | H2O + Two disacharide linked murein units, pentapeptide corsslinked tripeptide (A2pm->A2pm) (middle of chain) → Two linked disacharide pentapeptide and tripeptide murein units (uncrosslinked, middle of chain) | periplasm | - | - | -
MDDEP2pp: Murein D,D-endopeptidase (murein3px4p) (periplasm) | H2O + Two disacharide linked murein units, tripeptide crosslinked tetrapeptide (A2pm->D-ala) (middle of chain) → Two linked disacharide tetrapeptide and tripeptide murein units (uncrosslinked, middle of chain) | periplasm | - | dacB [SBO_3200] or mepA [SBO_2365] or pbpG [SBO_1010] | -
MLTGY2pp: Murein lytic transglycosylase (murein4p3p) (periplasm) | Two linked disacharide tetrapeptide and tripeptide murein units (uncrosslinked, middle of chain) → N-Acetyl-D-glucosamine(anhydrous)N-Acetylmuramyl-tripeptide + N-Acetyl-D-glucosamine(anhydrous)N-Acetylmuramyl-tetrapeptide | periplasm | - | mltE [SBO_1880] or yfhD [SBO_2586] or mltC [SBO_3027] or slt [SBO_4455] or mltA [SBO_2696] or mltB [SBO_2817] | -
AGM4PApp: N-Acetyl-D-glucosamine(anhydrous)N-Acetylmuramyl-tetrapeptide amidase (periplasm) | N-Acetyl-D-glucosamine(anhydrous)N-Acetylmuramyl-tetrapeptide + H2O → L-alanine-D-glutamate-meso-2,6-diaminoheptanedioate-D-alanine + N-Acetyl-D-glucosamine(anhydrous)N-Acetylmuramic acid | periplasm | - | amiA [SBO_2460] or SBO_2707 or amiB [SBO_4287] | -
4PCPpp: Tetrapeptide L,D-carboxypeptidase (periplasm) | L-alanine-D-glutamate-meso-2,6-diaminoheptanedioate-D-alanine + H2O → L-alanine-D-glutamate-meso-2,6-diaminoheptanedioate + D-Alanine | periplasm | - | - | -
4PEPTabcpp: Tetrapeptide (LalaDgluMdapDala) transport via ABC system (periplasm) | L-alanine-D-glutamate-meso-2,6-diaminoheptanedioate-D-alanine [periplasm] + ATP [cytosol] + H2O [cytosol] → L-alanine-D-glutamate-meso-2,6-diaminoheptanedioate-D-alanine [cytosol] + ADP [cytosol] + H+ [cytosol] + Phosphate [cytosol] | several | - | oppA [SBO_1824] and oppB [SBO_1823] and oppC [SBO_1822] and oppD [SBO_1821] and oppF [SBO_1820] | -
4PCP: Tetrapeptide L,D-carboxypeptidase | L-alanine-D-glutamate-meso-2,6-diaminoheptanedioate-D-alanine + H2O → L-alanine-D-glutamate-meso-2,6-diaminoheptanedioate + D-Alanine | cytosol | - | SBO_1879 | -
UM4PL: UDP-N-acetylmuramate:L-alanyl-gamma-D-glutamyl-meso-diaminopimelate-D-alanine ligase | L-alanine-D-glutamate-meso-2,6-diaminoheptanedioate-D-alanine + ATP + UDP-N-acetylmuramate → ADP + H+ + Phosphate + UDP-N-acetylmuramoyl-L-alanyl-D-gamma-glutamyl-meso-2,6-diaminopimelate-D-alanine | cytosol | - | yjfG [SBO_4213] | -
UM4PCP: UDP-N-acetylmuramoyl-L-alanyl-D-gamma-glutamyl-meso-2,6-diaminopimelate-D-alanine L,D-carboxypeptidase | H2O + UDP-N-acetylmuramoyl-L-alanyl-D-gamma-glutamyl-meso-2,6-diaminopimelate-D-alanine → D-Alanine + UDP-N-acetylmuramoyl-L-alanyl-D-gamma-glutamyl-meso-2,6-diaminopimelate | cytosol | - | SBO_1879 | -
AGM4PCPpp: N-Acetyl-D-glucosamine(anhydrous)N-Acetylmuramyl-tetrapeptide L,D-carboxypeptidase (periplasmic) | N-Acetyl-D-glucosamine(anhydrous)N-Acetylmuramyl-tetrapeptide + H2O → D-Alanine + N-Acetyl-D-glucosamine(anhydrous)N-Acetylmuramyl-tripeptide | periplasm | - | - | -
AGM4Pt2pp: GlcNAc-anhMurNAc tetrapeptide transport in via proton symport (periplasm) | N-Acetyl-D-glucosamine(anhydrous)N-Acetylmuramyl-tetrapeptide [periplasm] + H+ [periplasm] → N-Acetyl-D-glucosamine(anhydrous)N-Acetylmuramyl-tetrapeptide [cytosol] + H+ [cytosol] | several | - | ampG [SBO_0327] | -
AGM4PA: N-Acetyl-D-glucosamine(anhydrous)N-Acetylmuramyl-tetrapeptide amidase | N-Acetyl-D-glucosamine(anhydrous)N-Acetylmuramyl-tetrapeptide + H2O → L-alanine-D-glutamate-meso-2,6-diaminoheptanedioate-D-alanine + N-Acetyl-D-glucosamine(anhydrous)N-Acetylmuramic acid | cytosol | - | ampD [SBO_0099] | -
AGM4PCP: N-Acetyl-D-glucosamine(anhydrous)N-Acetylmuramyl-tetrapeptide L,D-carboxypeptidase | N-Acetyl-D-glucosamine(anhydrous)N-Acetylmuramyl-tetrapeptide + H2O → D-Alanine + N-Acetyl-D-glucosamine(anhydrous)N-Acetylmuramyl-tripeptide | cytosol | - | SBO_1879 | -
AGM4PH: N-Acetyl-D-glucosamine(anhydrous)N-Acetylmuramyl-tetrapeptide beta -1,4-N-acetylglucosaminidase | N-Acetyl-D-glucosamine(anhydrous)N-Acetylmuramyl-tetrapeptide + H2O → N-Acetyl-D-glucosamine + 1,6-anhydrous-N-Acetylmuramyl-tetrapeptide | cytosol | - | ycfO [SBO_1954] | -
AM4PA: Anhydrous-N-Acetylmuramyl-tetrapeptide amidase | 1,6-anhydrous-N-Acetylmuramyl-tetrapeptide + H2O → L-alanine-D-glutamate-meso-2,6-diaminoheptanedioate-D-alanine + 1,6-anhydrous-N-Acetylmuramate | cytosol | - | ampD [SBO_0099] | -
AM4PCP: Anhydrous-N-Acetylmuramyl-tetrapeptide L,D-carboxypeptidase | 1,6-anhydrous-N-Acetylmuramyl-tetrapeptide + H2O → D-Alanine + 1,6-anhydrous-N-Acetylmuramyl-tripeptide | cytosol | - | SBO_1879 | -
MDDEP3pp: Murein D,D-endopeptidase (murein5px4p) (periplasm) | H2O + Two disacharide linked murein units, pentapeptide crosslinked tetrapeptide (A2pm->D-ala) (middle of chain) → Two linked disacharide pentapeptide and tetrapeptide murein units (uncrosslinked, middle of chain) | periplasm | - | dacB [SBO_3200] or mepA [SBO_2365] or pbpG [SBO_1010] | -
MDDEP4pp: Murein D,D-endopeptidase (murein4px4px4p) (periplasm) | H2O + Three disacharide linked murein units (tetrapeptide crosslinked tetrapeptide (A2pm->D-ala) & tetrapeptide corsslinked tetrapeptide (A2pm->D-ala)) (middle of chain) → Three disacharide linked murein units (tetrapeptide crosslinked tetrapeptide (A2pm->D-ala), one uncrosslinked tetrapaptide) (middle of chain) | periplasm | - | dacB [SBO_3200] or mepA [SBO_2365] or pbpG [SBO_1010] | -
MLTGY4pp: Murein lytic transglycosylase (murein4px4p4p) (periplasm) | Three disacharide linked murein units (tetrapeptide crosslinked tetrapeptide (A2pm->D-ala), one uncrosslinked tetrapaptide) (middle of chain) → N-Acetyl-D-glucosamine(anhydrous)N-Acetylmuramyl-tetrapeptide + Two disacharide linked murein units, tetrapeptide corsslinked tetrapeptide (A2pm->D-ala) (middle of chain) | periplasm | - | mltB [SBO_2817] or mltE [SBO_1880] or mltC [SBO_3027] or yfhD [SBO_2586] or slt [SBO_4455] or mltA [SBO_2696] | -
MDDEP1pp: Murein D,D-endopeptidase (murein4px4p) (periplasm) | H2O + Two disacharide linked murein units, tetrapeptide corsslinked tetrapeptide (A2pm->D-ala) (middle of chain) → Two linked disacharide tetrapeptide murein units (uncrosslinked, middle of chain) | periplasm | - | dacB [SBO_3200] or mepA [SBO_2365] or pbpG [SBO_1010] | -
MLTGY1pp: Murein lytic transglycosylase (murein4p4p) (periplasm) | Two linked disacharide tetrapeptide murein units (uncrosslinked, middle of chain) → 2 N-Acetyl-D-glucosamine(anhydrous)N-Acetylmuramyl-tetrapeptide | periplasm | - | yfhD [SBO_2586] or mltC [SBO_3027] or slt [SBO_4455] or mltA [SBO_2696] or mltB [SBO_2817] or mltE [SBO_1880] | -

Genes: SBO_1733, oppB, oppC, oppD, oppF, SBO_1879, oppA, ycfX, ampD, amiA, SBO_2707, amiB, ycfO, ampG, SBO_1494, SBO_1569, ycjG, ycjI, pepD, dacB, mepA, pbpG, yfhD, mltC, slt, mltA, mltB, mltE, yjfG